Automatic matches of the figure's words to Homo sapiens gene names (unchecked): APC, CD28, PTEN, BATF, MTOR

Caption: PD-1 has both an intracellular immunoreceptor tyrosine-based switch motif (ITSM) and immunoreceptor tyrosine-based inhibitory motif (ITIM) in its cytoplasmic tail. SHP-2 can bind to the phosphorylated ITSM. PD-1 ligation by ligands leads to overall inhibition of TCR signaling through inhibition of CD3ζ chain phosphorylation and Zap-70 association. PD-1 signaling causes the downregulation of both Ras and Bcl-xL which affect proliferation and cell survival, respectively. An increase in BATF can be seen which impairs the effector function of T cells. PD-1 also inhibits the phosphatidylinositol 3-kinase (PI3K)/Akt pathway by inhibiting the activation of PI3K. This has downstream effects including the downregulation of mechanistic target of rapamycin (mTOR) and an increased half-life of FoxO1. PD-1 signaling also influences the cell’s metabolism by inhibiting glycolysis and promoting fatty acid oxidation. Together, all of these effects cause T cells to become less proliferative, lose their effector functions, and take on an exhausted and dysfunctional phenotype. The net effect of PD-1 ligation on all of these processes is shown in red with arrow direction indicating upregulation and downregulation.
Paper: New immunotherapies targeting the PD-1 pathway. Jordan M. Chinai, et al. Trends Pharmacol Sci. ;36(9):587-595. PMC4562806, Figure 1
Pathway figure: New immunotherapies targeting the PD-1 pathway
